Scavenging model of reactive oxygen species (ROS) in rice roots under drought stresses
OsPhyB-Mediating Novel Regulatory Pathway for Drought Tolerance in Rice Root Identified by a Global RNA-Seq Transcriptome Analysis of Rice Genes in Response to Water Deficiencies. Yo-Han Yoo, et al. Front Plant Sci. 2017;8:580. PMC5405136, Figure 10

Scavenging model of reactive oxygen species (ROS) in rice roots under drought stresses. APX and CAT, which play a key role in ROS scavenging, are thought to be regulated by phyB.
